TGFB signaling pathway and the differentially expressed genes in both the bare and the TiN-coated NiTi alloy groups
A high-throughput study on endothelial cell adhesion and growth mediated by adsorbed serum protein via signaling pathway PCR array. Xiaoying Lü, et al. Regen Biomater. 2018 Feb;5(1):25-34. PMC5798144, F4

The TGF-β signaling pathway and the differentially expressed genes in both the bare and the TiN-coated NiTi alloy groups []

Text mining of the figure suggests these Homo sapiens genes: BAMBI, SMAD4, FRK, IFNG, RBX1, CUL1, SKP1, LTBP1, E2F4, TGFBR1, SMAD2, SMAD3, SP1, RHOA, FST, SMAD7, PITX2, NODAL
